pathway: Retinol metabolism

ModelSEED model template for Gram-positive bacteria, version 7. Each reaction is followed by the functional roles that bring it into a model.

O2 + beta-Carotene => 2 Retinal (rxn00025; conditional)
H2O + NAD + Retinal <=> NADH + 2 H+ + Tretin M (rxn01529; conditional)
H+ + UDPglucuronate + Tretin M <=> UDP + Retinoyl glucuronide (rxn02078; conditional)
Bathorhodopsin <=> Lumirhodopsin (rxn03415; gapfilling)
Lumirhodopsin <=> Metarhodopsin (rxn04144; gapfilling)
NAD + 9-cis-Retinol <=> NADH + H+ + 9-cis-Retinal (rxn11893; conditional)
H2O + O2 + 9-cis-Retinal => H2O2 + H+ + 9-cis-Retinoic acid (rxn11895; conditional)
NADP + 9-cis-Retinol <=> NADPH + H+ + 9-cis-Retinal (rxn11894; gapfilling)
H2O + NAD + 9-cis-Retinal <=> NADH + 2 H+ + 9-cis-Retinoic acid (rxn11896; conditional)
NAD + Retinol <=> NADH + H+ + Retinal (rxn01530; conditional)
H2O + O2 + Retinal => H2O2 + H+ + Tretin M (rxn01531; conditional)
NADPH + O2 + H+ + Tretin M => H2O + NADP + all-trans-18-Hydroxyretinoic acid (rxn11900; conditional)
Palmitoyl-CoA + Retinol => CoA + Retinol palmitate (rxn01701; conditional)
H2O + Retinol palmitate <=> H+ + Palmitate + Retinol (rxn01702; conditional)
Retinol + Acyl-CoA => CoA + H+ + Retinyl ester (rxn06160; conditional)
NADH + H+ + 11-cis-Retinal <=> NAD + 11-cis-Retinol (rxn02183; gapfilling)
NADP + 11-cis-Retinol <=> NADPH + H+ + 11-cis-Retinal (rxn11891; gapfilling)
H2O + 11-cis-Retinyl palmitate <=> H+ + Palmitate + 11-cis-Retinol (rxn02184; conditional)
Palmitoyl-CoA + 11-cis-Retinol => CoA + 11-cis-Retinyl palmitate (rxn11892; conditional)
NADP + Retinol <=> NADPH + H+ + Retinal (rxn11890; gapfilling)
11-cis-Retinol + Palmitoylphosphatidylcholine <=> 11-cis-Retinyl palmitate + 3-Lysolecithin (rxn11899; conditional)
NADPH + O2 + H+ + Tretin M => H2O + NADP + all-trans-5,6-Epoxyretinoic acid (rxn11901; conditional)
NADPH + O2 + H+ + Tretin M => H2O + NADP + all-trans-4-Hydroxyretinoic acid (rxn11902; conditional)